MNXR145696: magnesium-protoporphyrin-IX 13-monomethyl ester,NADPH:oxygen oxidoreductase (hydroxylating)

Reaction: H(+) + O2 + NADPH + magnesium-protoporphyrin IX 13-monomethyl ester = NADP(+) + Mg-13(1)-hydroxyprotoporphyrin 13-monomethyl ester + H2O
Mass and charge balanced.
Compounds:
- H(+) (MNXM1; mnx:PROTON), H, charge 1, SMILES [H+]
- O2 (MNXM735438; chebi:15379), O2, charge 0, SMILES O=O
- NADPH (MNXM738702; chebi:57783), C21H26N7O17P3, charge -4, SMILES NC(=O)C1=CN([C@@H]2O[C@H](COP(=O)([O-])OP(=O)([O-])OC[C@H]3O[C@@H](N4C=NC5=C4N=CN=C5N)[C@H](OP(=O)([O-])[O-])[C@@H]3O)[C@@H](O)[C@H]2O)C=CC1
- magnesium-protoporphyrin IX 13-monomethyl ester (MNXM741293; metacycM:MG-PROTOPORPHYRIN-MONOMETHYL-ESTER), C35H33MgN4O4, charge -1, SMILES C=CC1=C(C)C2=CC3=C(C=C)C(C)=C4C=C5C(C)=C(CCC(=O)[O-])C6=N5~[Mg]5(N7C(=CC1=N2~5)C(C)=C(CCC(=O)OC)C7=C6)N43
- NADP(+) (MNXM5; chebi:58349), C21H25N7O17P3, charge -3, SMILES NC(=O)C1=CC=C[N+]([C@@H]2O[C@H](COP(=O)([O-])OP(=O)([O-])OC[C@H]3O[C@@H](N4C=NC5=C4N=CN=C5N)[C@H](OP(=O)([O-])[O-])[C@@H]3O)[C@@H](O)[C@H]2O)=C1
- Mg-13(1)-hydroxyprotoporphyrin 13-monomethyl ester (MNXM60922; chebi:60489), C35H33MgN4O5, charge -1, SMILES C=CC1=C(C)C2=CC3=[N+]4C(=CC5=C(C(O)CC(=O)OC)C(C)=C6C=C7C(C=C)=C(C)C8=[N+]7[Mg-2]4(N2C1=C8)N65)C(CCC(=O)[O-])=C3C
- H2O (WATER; mnx:WATER), H2O, charge 0, SMILES [H]O[H]

The same reaction in each source database:
- MetaCyc RXN-5282 (magnesium-protoporphyrin-IX 13-monomethyl ester,NADPH:oxygen oxidoreductase (hydroxylating)): magnesium-protoporphyrin IX 13-monomethyl ester + dioxygen + NADPH + H+ => 131-hydroxy-magnesium-protoporphyrin IX 13-monomethyl ester + NADP+ + H2O
